# histone acetyltransferase SAS3
KEGG ortholog K11378
Symbol: SAS3
EC: 2.3.1.48

Functional classification
* KEGG Orthology (KO) > Brite Hierarchies > Protein families: genetic information processing > Chromosome and associated proteins
* Enzymes > 2. Transferases > 2.3  Acyltransferases > 2.3.1  Transferring groups other than aminoacyl groups > 2.3.1.48  histone acetyltransferase
* Chromosome and associated proteins > Eukaryotic type > Histone modification proteins > HAT complexes > NuA3 complex

Genes in model organisms
* Saccharomyces cerevisiae (budding yeast): SAS3
* Schizosaccharomyces pombe (fission yeast): mst2

Cross-references
* GO: 0004402

References
* Takechi S and Nakayama T. Sas3 is a histone acetyltransferase and requires a zinc finger motif. Biochem Biophys Res Commun 266:405-10 (1999) doi:10.1006/bbrc.1999.1836
